EC 2.7.1.161: CTP-dependent riboflavin kinase (BRENDA)
Reaction: CTP + riboflavin = CDP + FMN
Class: Transferases > Transferring phosphorus-containing groups > Phosphotransferases with an alcohol group as acceptor
Synonyms: CTP-dependent riboflavin kinase, Methanocaldococcus jannaschii Mj0056, MJ0056, RibK
BRENDA pathways: flavin biosynthesis
KEGG pathways: Biosynthesis of secondary metabolites; Riboflavin metabolism
MetaCyc pathways: 5,6-dimethylbenzimidazole biosynthesis I (aerobic); flavin biosynthesis I (bacteria and plants); flavin biosynthesis II (archaea); flavin biosynthesis III (fungi); flavin salvage; roseoflavin biosynthesis

Protein:
- Trichophyton rubrum [Segato 2008]
- A0A0K1E2F9 (Pyrobaculum yellowstonensis); Pyrobaculum sp. WP30 [Rodionova 2017]
- ribK (H2C8H2); Metallosphaera yellowstonensis, Metallosphaera yellowstonensis MK1 [Rodionova 2017]
- ribK (Q60365); Methanocaldococcus jannaschii [Mashhadi 2008, Ammelburg 2007]
- ribK (Q60365) (Methanococcus jannaschii); Methanocaldococcus jannaschii, Methanocaldococcus jannaschii ATCC 43067, Methanocaldococcus jannaschii DSM 2661, Methanocaldococcus jannaschii JAL-1, Methanocaldococcus jannaschii JCM 10045, Methanocaldococcus jannaschii NBRC 100440 [Rodionova 2017]
- ribK (Q9HJA6); Thermoplasma acidophilum, Thermoplasma acidophilum AMRC-C165, Thermoplasma acidophilum ATCC 25905, Thermoplasma acidophilum JCM 9062, Thermoplasma acidophilum NBRC 15155 [Rodionova 2017]

Natural substrates and products:
- CTP + riboflavin -> CDP + FMN; Methanocaldococcus jannaschii, Thermoplasma acidophilum, Pyrobaculum sp. WP30, Metallosphaera yellowstonensis, Methanocaldococcus jannaschii NBRC 100440, Methanocaldococcus jannaschii DSM 2661, Methanocaldococcus jannaschii ATCC 43067, Methanocaldococcus jannaschii JAL-1, Thermoplasma acidophilum JCM 9062, Thermoplasma acidophilum AMRC-C165, Metallosphaera yellowstonensis MK1, Thermoplasma acidophilum ATCC 25905, Thermoplasma acidophilum NBRC 15155, Methanocaldococcus jannaschii JCM 10045 [Rodionova 2017]

Substrates and products:
- ATP and GTP do not support the production of FMN at 85°C; Methanocaldococcus jannaschii [Ammelburg 2007]
- enzyme-DNA binding analysis using the recombinant enzyme, overview; Thermoplasma acidophilum, Metallosphaera yellowstonensis, Thermoplasma acidophilum JCM 9062, Thermoplasma acidophilum AMRC-C165, Metallosphaera yellowstonensis MK1, Thermoplasma acidophilum ATCC 25905, Thermoplasma acidophilum NBRC 15155 [Rodionova 2017]
- enzyme-DNA binding analysis using the recombinant enzyme, overview. FMN-free pyRbkR protein binds two DNA fragments containing candidate regulatory sites upstream of the arfA and ribB genes in Pyrobaculum yellowstonensis. Both DNA fragments demonstrate specific interaction with pyRbkR, with apparent EC50 values in the range of 20-40 nM; Pyrobaculum sp. WP30 [Rodionova 2017]
- ATP + riboflavin -> ADP + FMN (30% of the activity with CTP); Methanocaldococcus jannaschii [Mashhadi 2008]
- ATP + riboflavin -> ADP + riboflavin 5'-phosphate (30% of the activity with ATP); Methanocaldococcus jannaschii [Mashhadi 2008]
- CTP + riboflavin -> CDP + FMN; Methanocaldococcus jannaschii [Mashhadi 2008, Ammelburg 2007]
- CTP + riboflavin -> CDP + FMN (at reaction temperatures of up to 85°C (the temperature of the natural habitat of Methanocaldococcus jannaschii) riboflavin is completely converted to FMN); Methanocaldococcus jannaschii [Ammelburg 2007]
- CTP + riboflavin -> CDP + riboflavin 5'-phosphate (most active with CTP as the substrate); Methanocaldococcus jannaschii [Mashhadi 2008]
- CTP + riboflavin -> CDP + riboflavin 5'-phosphate (utilizes CTP rather than ATP as the donor nucleotide); Methanocaldococcus jannaschii [Ammelburg 2007]
- GTP + riboflavin -> GDP + FMN (11% of the activity with CTP); Methanocaldococcus jannaschii [Mashhadi 2008]
- GTP + riboflavin -> GDP + riboflavin 5'-phosphate (11% of the activity with ATP); Methanocaldococcus jannaschii [Mashhadi 2008]
- UTP + riboflavin -> UDP + FMN (activity with UTP is at least one order of magnitude less efficient); Methanocaldococcus jannaschii [Ammelburg 2007]

Cofactors:
- CTP; Methanocaldococcus jannaschii, Thermoplasma acidophilum, Pyrobaculum sp. WP30, Metallosphaera yellowstonensis [Rodionova 2017]

Metals and ions:
- absence of a requirement for added metal ion to catalyze the formation of FMN; Methanocaldococcus jannaschii [Mashhadi 2008]
- purified recombinant enzyme shows no requirement for added metal ion to catalyze the formation of FMN; Methanocaldococcus jannaschii [Mashhadi 2008]
- Mg2+ (contains 4 to 5 mol of Mg per mol of protein); Methanocaldococcus jannaschii [Mashhadi 2008]
- Mg2+ (contains 4-5 mol of Mg2+ and 0.0013 mol of Zn2+ per mol of protein); Methanocaldococcus jannaschii [Mashhadi 2008]
- Mg2+ (required); Methanocaldococcus jannaschii, Thermoplasma acidophilum, Pyrobaculum sp. WP30, Metallosphaera yellowstonensis [Rodionova 2017]
- Mg2+ (the enzyme contains 4 to 5 mol of Mg); Methanocaldococcus jannaschii [Mashhadi 2008]
- Zn2+ (contains 0.0013 mol of Zn per mol of protein); Methanocaldococcus jannaschii [Mashhadi 2008]
- Zn2+ (contains 4-5 mol of Mg2+ and 0.0013 mol of Zn2+ per mol of protein); Methanocaldococcus jannaschii [Mashhadi 2008]

Inhibitors (-):
- FAD does not show any significant effect on enzyme-DNA interaction, while riboflavin and FMN substantially diminish the DNA binding affinity. Half-maximal EC50 of riboflavin and FMN are calculated to 144 nM and 41 nM, respectively, showing that FMN has a greater negative effect on the DNA-protein interactions; Pyrobaculum sp. WP30 [Rodionova 2017]
- the FMN-bound enzyme does not show myRbkR concentration-dependent binding with any tested DNA fragment, suggesting that FMN has a disruptive effect on DNA binding; Metallosphaera yellowstonensis [Rodionova 2017]
- Co2+ (1.6 mM, 40% inhibition; 1.6 mM, 61% inhibition); Methanocaldococcus jannaschii [Mashhadi 2008]
- Cu2+ (1.6 mM, 3% inhibition; 1.6 mM, 97% inhibition); Methanocaldococcus jannaschii [Mashhadi 2008]
- Mg2+ (1.6 mM, 15% inhibition); Methanocaldococcus jannaschii [Mashhadi 2008]
- Mn2+ (1.6 mM, 50% inhibition); Methanocaldococcus jannaschii [Mashhadi 2008]
- Ni2+ (1.6 mM, 43% inhibition; 1.6 mM, 60% inhibition); Methanocaldococcus jannaschii [Mashhadi 2008]
- Zn2+ (1.6 mM, 17% inhibition; 1.6 mM, 83% inhibition); Methanocaldococcus jannaschii [Mashhadi 2008]

KM:
- steady-state Michaelis-Menten kinetics; Pyrobaculum sp. WP30, Metallosphaera yellowstonensis [Rodionova 2017]
- 0.073 mM for riboflavin (pH 8.0, 60°C, recombinant enzyme); Pyrobaculum sp. WP30 [Rodionova 2017]
- 0.09 mM for riboflavin (pH 8.0, 60°C, recombinant enzyme); Metallosphaera yellowstonensis [Rodionova 2017]
- 0.159 mM for riboflavin; Methanocaldococcus jannaschii [Mashhadi 2008]
- 0.159 mM for riboflavin (pH 7.2, 70°C); Methanocaldococcus jannaschii [Mashhadi 2008]
- 1.8 mM for CTP; Methanocaldococcus jannaschii [Mashhadi 2008]
- 1.8 mM for CTP (pH 7.2, 70°C); Methanocaldococcus jannaschii [Mashhadi 2008]

Function:
- the FMN binding site comprises residues Tyr115, Phe165, Pro185, Tyr190, and Glu195; Thermoplasma acidophilum [Rodionova 2017]
- evolution (RbkRs genetic and sequence comparisons); Methanocaldococcus jannaschii [Rodionova 2017]
- evolution (prediction of RbkR operator sites and reconstruction of RbkR regulons in 94 archaeal genomes. While the identified RbkR operators show significant variability between archaeal lineages, the conserved core of RbkR regulons includes riboflavin biosynthesis genes, known/predicted vitamin uptake transporters and the rbkR gene. Genetic and sequence comparisons. RbkR regulators in Archaea represent a distinct class of metabolite-sensing transcription factors emerging via fusion between DNA-binding and catalytic domains); Thermoplasma acidophilum, Pyrobaculum sp. WP30, Metallosphaera yellowstonensis [Rodionova 2017]
- metabolism (analysis of the mechanism of the RbkR-mediated transcriptional regulation of riboflavin metabolism in Archaea, overview); Thermoplasma acidophilum, Pyrobaculum sp. WP30, Metallosphaera yellowstonensis [Rodionova 2017]
- physiological function (riboflavin kinase is an essential enzyme required for synthesis of FMN cofactor from vitamin B2. The bifunctional riboflavin kinase/regulator (RbkR) controls riboflavin biosynthesis and transport genes in major lineages of Crenarchaeota, Euryarchaeota and Thaumarchaeota. RbkR proteins are composed of the riboflavin kinase domain and a DNA-binding winged helix-turn-helix-like domain); Methanocaldococcus jannaschii, Pyrobaculum sp. WP30 [Rodionova 2017]
- physiological function (riboflavin kinase is an essential enzyme required for synthesis of FMN cofactor from vitamin B2. The bifunctional riboflavin kinase/regulator (RbkR) controls riboflavin biosynthesis and transport genes in major lineages of Crenarchaeota, Euryarchaeota and Thaumarchaeota. RbkR proteins are composed of the riboflavin kinase domain and a DNA-binding winged helix-turn-helix-like domain. The riboflavin kinase domain of RbkRs serves not only as an essential function in the flavin biosynthesis but also as a sensor domain ofDNA-binding transcription factor); Thermoplasma acidophilum, Metallosphaera yellowstonensis [Rodionova 2017]

Source tissue:
- mycelium riboflavin kinase is induced by acriflavin; Trichophyton rubrum [Segato 2008]

Subunits:
- dimer (the conformations of the two monomers in the DNA-bound taRbkR dimer are similar with most of the differences arising from loop movements rather than domain movements); Thermoplasma acidophilum [Rodionova 2017]
- monomer (1 * 15000, SDS-PAGE); Methanocaldococcus jannaschii [Mashhadi 2008]
- monomer (1 * 15218, electrospray mass spectrometry); Methanocaldococcus jannaschii [Mashhadi 2008]
- monomer (1 * 19700); Methanocaldococcus jannaschii [Mashhadi 2008]

Molecular weight:
- Mj0056 has sequence properties intermediate between basal cradle-loop barrels and ATP-dependent riboflavin kinases. It is proposed that it represents an evolutionary bridge between the two groups of proteins; Methanocaldococcus jannaschii [Ammelburg 2007]
- 15000 Da (1 * 15000, SDS-PAGE); Methanocaldococcus jannaschii [Mashhadi 2008]
- 15218 Da (1 * 15218, electrospray mass spectrometry); Methanocaldococcus jannaschii [Mashhadi 2008]
- 19700 Da (gel filtration); Methanocaldococcus jannaschii [Mashhadi 2008]

pH optimum:
- 8 (assay at); Pyrobaculum sp. WP30, Metallosphaera yellowstonensis [Rodionova 2017]

Temperature optimum:
- 60 °C; Pyrobaculum sp. WP30, Metallosphaera yellowstonensis [Rodionova 2017]

pH stability:
- 1 (10 min at room temperature, 60% loss of activity); Methanocaldococcus jannaschii [Mashhadi 2008]

Thermal stability:
- 100 °C (10 min, stable); Methanocaldococcus jannaschii [Mashhadi 2008]

Stability:
- 10 min at room temperature, followed by dilution in acetate buffer (pH 6.0); Methanocaldococcus jannaschii [Mashhadi 2008]
- the enzyme retains 40% (0.13 nmol/min) of its activity compared to the control (0.32 nmol/min) after treatment with 0.1 M HCl (pH 1.05) for; Methanocaldococcus jannaschii [Mashhadi 2008]

Crystal structure:
- Mj0056 has sequence properties intermediate between basal cradle-loop barrels and ATP-dependent riboflavin kinases. It is proposed that it represents an evolutionary bridge between the two groups of proteins; Methanocaldococcus jannaschii [Ammelburg 2007]
- Mj0056-MgCDP and Mj0056-MgCDP-FMN, in complex with natural reaction products and, Mj0056-NaCDP-PO4, with inorganic phosphate bound in a similar position as the FMN phosphate; Methanocaldococcus jannaschii [Ammelburg 2007]
- purified RbkR in complex with its specific DNA operator, X-ray diffraction structure determination and analysis. The asymmetric unit of the taRbkR-DNA-CTP complex structure contains a taRbkR dimer bound to an 18-bp RbkR site DNA; Thermoplasma acidophilum [Rodionova 2017]
- structures, Mj0056-MgCDP and Mj0056-MgCDP-FMN, in complex with natural reaction products and a third, Mj0056-NaCDP-PO4, with inorganic phosphate; Methanocaldococcus jannaschii [Ammelburg 2007]

Cloning:
- expression in Escherichia coli; Methanocaldococcus jannaschii [Mashhadi 2008]
- gene ribK, genomic organization; Methanocaldococcus jannaschii [Rodionova 2017]
- gene ribK, genomic organization, recombinant expression of C-terminally His6-tagged enzyme in Escherichia coli strain Rosetta2(DE3)pLysS; Thermoplasma acidophilum [Rodionova 2017]
- gene ribK, genomic organization, recombinant expression of N-terminally His6-Smt3-tagged enzyme in Escherichia coli strain BL21(DE3). The Smt3 polypeptide is a yeast SUMO orthologue which enhances protein solubility; Pyrobaculum sp. WP30, Metallosphaera yellowstonensis [Rodionova 2017]
- recombinant expression of the MJ0056 gene in Escherichia coli; Methanocaldococcus jannaschii [Mashhadi 2008]
- recombinant expression of the MJ0056 gene in Escherichia coli led to a large increase in the amount of flavin mononucleotide in the Escherichia coli cell extract; Methanocaldococcus jannaschii [Mashhadi 2008]

Purification:
- recombinant; Methanocaldococcus jannaschii [Mashhadi 2008]
- recombinant C-terminally His6-tagged enzyme from Escherichia coli strain Rosetta2(DE3)pLysS by nickel affinity chromatography, gel filtration, hydrophobic interaction chhromatography, and ultrafiltration; Thermoplasma acidophilum [Rodionova 2017]
- recombinant enzyme; Methanocaldococcus jannaschii [Mashhadi 2008]
- recombinant N-terminally His6-Smt3-tagged enzyme from Escherichia coli strain BL21(DE3) by nickel affinity chromatography, the His6-Smt3-tag is then cleaved from the purified RbkR protein by digestion with Ulp1 protease; Pyrobaculum sp. WP30, Metallosphaera yellowstonensis [Rodionova 2017]

Names used:
- CTP-dependent riboflavin kinase; Methanocaldococcus jannaschii [Ammelburg 2007]
- Methanocaldococcus jannaschii Mj0056; Methanocaldococcus jannaschii [Ammelburg 2007]
- MJ0056; Methanocaldococcus jannaschii [Mashhadi 2008, Ammelburg 2007]
- myRbkR; Metallosphaera yellowstonensis [Rodionova 2017]
- pyRbkR; Pyrobaculum sp. WP30 [Rodionova 2017]
- RbkR; Methanocaldococcus jannaschii, Thermoplasma acidophilum, Pyrobaculum sp. WP30, Metallosphaera yellowstonensis [Rodionova 2017]
- RibK; Methanocaldococcus jannaschii, Thermoplasma acidophilum, Pyrobaculum sp. WP30, Metallosphaera yellowstonensis [Mashhadi 2008, Rodionova 2017]
- riboflavin kinase (UniProt); Methanocaldococcus jannaschii, Thermoplasma acidophilum, Pyrobaculum sp. WP30, Metallosphaera yellowstonensis [Rodionova 2017]
- taRbkR; Methanocaldococcus jannaschii [Rodionova 2017]

References:
[Mashhadi 2008] Mashhadi, Z.; Zhang, H.; Xu, H.; White, R.H. Identification and characterization of an archaeon-specific riboflavin kinase (2008), J. Bacteriol., 190, 2615-2618.
[Ammelburg 2007] Ammelburg, M.; Hartmann, M.D.; Djuranovic, S.; Alva, V.; Koretke, K.K.; Martin, J.; Sauer, G.; Truffault, V.; Zeth, K.; Lupas, A.N.; Coles, M. A CTP-dependent archaeal riboflavin kinase forms a bridge in the evolution of cradle-loop barrels (2007), Structure, 15, 1577-1590.
[Segato 2008] Segato, F.; Nozawa, S.R.; Rossi, A.; Martinez-Rossi, N.M. Over-expression of genes coding for proline oxidase, riboflavin kinase, cytochrome c oxidase and an MFS transporter induced by acriflavin in Trichophyton rubrum (2008), Med. Mycol., 46, 135-139.
[Rodionova 2017] Rodionova, I.A.; Vetting, M.W.; Li, X.; Almo, S.C.; Osterman, A.L.; Rodionov, D.A. A novel bifunctional transcriptional regulator of riboflavin metabolism in Archaea (2017), Nucleic Acids Res., 45, 3785-3799 .